Organism: Escherichia coli (strain K12 / DH10B)

Sub-pathway: D-glycero-alpha-D-manno-heptose 7-phosphate and D-glycero-beta-D-manno-heptose 7-phosphate from sedoheptulose 7-phosphate
Step 1 of 1: Phosphoheptose isomerase, gene gmhA (ECDH10B_0204), UniProt B1XD84, EC 5.3.1.28
  2 D-sedoheptulose 7-phosphate = D-glycero-alpha-D-manno-heptose 7-phosphate + D-glycero-beta-D-manno-heptose 7-phosphate [RHEA:27489]
  Cofactors: Zn(2+)
  Location: Cytoplasm
  Function: Catalyzes the isomerization of sedoheptulose 7-phosphate in D-glycero-D-manno-heptose 7-phosphate.
  Evidence for the pathway: by sequence model

Pathway: D-glycero-D-manno-heptose 7-phosphate biosynthesis (carbohydrate biosynthesis) in Escherichia coli (strain K12 / DH10B).
